flumequine
Mus musculus, Comparative Toxicogenomics Database, MeSH C012976

Flumequine results in increased expression of mRNA:
- Ccnd1, Tnf (PMID 23681119)

Flumequine results in decreased expression of mRNA:
- Ugt1a1, Ugt2b1 (PMID 23681119)

Interactions in context:
- [Cadmium co-treated with Arsenic co-treated with Mercury co-treated with Diclofenac co-treated with flumequine] results in decreased expression of ABCB11 mRNA (PMID 38945390)
- Sodium Selenite promotes the reaction [[Cadmium co-treated with Arsenic co-treated with Mercury co-treated with Diclofenac co-treated with flumequine] results in decreased expression of ABCB11 mRNA] (PMID 38945390)
- [Cadmium co-treated with Arsenic co-treated with Mercury co-treated with Diclofenac co-treated with flumequine] results in decreased expression of ALB protein (PMID 38945390)
- [Cadmium co-treated with Arsenic co-treated with Mercury co-treated with Diclofenac co-treated with flumequine] results in decreased activity of CAT1 protein (PMID 38945390)
- [Cadmium co-treated with Arsenic co-treated with Mercury co-treated with Diclofenac co-treated with flumequine] results in decreased expression of CAT1 mRNA (PMID 38945390)
- [Sodium Selenite co-treated with Cadmium co-treated with Arsenic co-treated with Mercury co-treated with Diclofenac co-treated with flumequine] results in decreased activity of CAT1 protein (PMID 38945390)
- Sodium Selenite promotes the reaction [[Cadmium co-treated with Arsenic co-treated with Mercury co-treated with Diclofenac co-treated with flumequine] results in decreased expression of CAT1 mRNA] (PMID 38945390)
- [flumequine co-treated with 2-amino-3,8-dimethylimidazo(4,5-f)quinoxaline] results in increased expression of CCL2 mRNA (PMID 23681119)
- [flumequine co-treated with 2-amino-3,8-dimethylimidazo(4,5-f)quinoxaline] results in increased expression of CCL3 mRNA (PMID 23681119)
- [flumequine co-treated with 2-amino-3,8-dimethylimidazo(4,5-f)quinoxaline] results in increased expression of CCL4 mRNA (PMID 23681119)
- [flumequine co-treated with 2-amino-3,8-dimethylimidazo(4,5-f)quinoxaline] results in increased expression of CCL7 mRNA (PMID 23681119)
- [flumequine co-treated with 2-amino-3,8-dimethylimidazo(4,5-f)quinoxaline] results in increased expression of CCNA2 mRNA (PMID 23681119)
- [flumequine co-treated with 2-amino-3,8-dimethylimidazo(4,5-f)quinoxaline] results in increased expression of CCNB1 mRNA (PMID 23681119)
- flumequine promotes the reaction [estragole results in increased expression of CCNB1 mRNA] (PMID 31029721)
- [flumequine co-treated with 2-amino-3,8-dimethylimidazo(4,5-f)quinoxaline] results in increased expression of CCNB2 mRNA (PMID 23681119)
- [flumequine co-treated with 2-amino-3,8-dimethylimidazo(4,5-f)quinoxaline] results in increased expression of CCND1 mRNA (PMID 23681119)
- [flumequine co-treated with 2-amino-3,8-dimethylimidazo(4,5-f)quinoxaline] results in increased expression of CCNE1 mRNA (PMID 23681119)
- [flumequine co-treated with estragole] results in increased expression of CCNE1 mRNA (PMID 31029721)
- [flumequine co-treated with 2-amino-3,8-dimethylimidazo(4,5-f)quinoxaline] results in increased expression of CCR2 mRNA (PMID 23681119)
- [flumequine co-treated with 2-amino-3,8-dimethylimidazo(4,5-f)quinoxaline] results in increased expression of CCR7 mRNA (PMID 23681119)
- [flumequine co-treated with 2-amino-3,8-dimethylimidazo(4,5-f)quinoxaline] results in increased expression of CDK1 mRNA (PMID 23681119)
- [flumequine co-treated with 2-amino-3,8-dimethylimidazo(4,5-f)quinoxaline] results in increased expression of CHEK1 mRNA (PMID 23681119)
- [flumequine co-treated with 2-amino-3,8-dimethylimidazo(4,5-f)quinoxaline] results in increased expression of CYP1A1 mRNA (PMID 23681119)
- [flumequine co-treated with 2-amino-3,8-dimethylimidazo(4,5-f)quinoxaline] results in increased expression of CYP1A2 mRNA (PMID 23681119)
- [flumequine co-treated with estragole] results in increased expression of CYP1A2 mRNA (PMID 31029721)
- [Cadmium co-treated with Arsenic co-treated with Mercury co-treated with Diclofenac co-treated with flumequine] results in decreased expression of CYP27A1 mRNA (PMID 38945390)
- [Sodium Selenite co-treated with Cadmium co-treated with Arsenic co-treated with Mercury co-treated with Diclofenac co-treated with flumequine] results in decreased expression of CYP27A1 mRNA (PMID 38945390)
- [flumequine co-treated with 2-amino-3,8-dimethylimidazo(4,5-f)quinoxaline] results in increased expression of CYP2B10 mRNA (PMID 23681119)
- [Cadmium co-treated with Arsenic co-treated with Mercury co-treated with Diclofenac co-treated with flumequine] results in decreased expression of CYP7A1 mRNA (PMID 38945390)
- Sodium Selenite inhibits the reaction [[Cadmium co-treated with Arsenic co-treated with Mercury co-treated with Diclofenac co-treated with flumequine] results in decreased expression of CYP7A1 mRNA] (PMID 38945390)
- [flumequine co-treated with 2-amino-3,8-dimethylimidazo(4,5-f)quinoxaline] results in decreased expression of CYP7B1 mRNA (PMID 23681119)
- [flumequine co-treated with 2-amino-3,8-dimethylimidazo(4,5-f)quinoxaline] results in increased expression of EXO1 mRNA (PMID 23681119)
- [flumequine co-treated with 2-amino-3,8-dimethylimidazo(4,5-f)quinoxaline] results in increased expression of FOS mRNA (PMID 23681119)
- [Cadmium co-treated with Arsenic co-treated with Mercury co-treated with Diclofenac co-treated with flumequine] results in increased activity of G6PD2 protein (PMID 38945390)
- [Sodium Selenite co-treated with Cadmium co-treated with Arsenic co-treated with Mercury co-treated with Diclofenac co-treated with flumequine] results in increased activity of G6PD2 protein (PMID 38945390)
- [Cadmium co-treated with Arsenic co-treated with Mercury co-treated with Diclofenac co-treated with flumequine] results in decreased expression of GAPDH mRNA (PMID 38945390)
- Sodium Selenite promotes the reaction [[Cadmium co-treated with Arsenic co-treated with Mercury co-treated with Diclofenac co-treated with flumequine] results in decreased expression of GAPDH mRNA] (PMID 38945390)
- [Cadmium co-treated with Arsenic co-treated with Mercury co-treated with Diclofenac co-treated with flumequine] results in increased expression of GPT protein (PMID 38945390)
- Sodium Selenite inhibits the reaction [[Cadmium co-treated with Arsenic co-treated with Mercury co-treated with Diclofenac co-treated with flumequine] results in increased expression of GPT protein] (PMID 38945390)
- [Cadmium co-treated with Arsenic co-treated with Mercury co-treated with Diclofenac co-treated with flumequine] results in decreased expression of GPX1 mRNA (PMID 38945390)
- Sodium Selenite promotes the reaction [[Cadmium co-treated with Arsenic co-treated with Mercury co-treated with Diclofenac co-treated with flumequine] results in decreased expression of GPX1 mRNA] (PMID 38945390)
- [Cadmium co-treated with Arsenic co-treated with Mercury co-treated with Diclofenac co-treated with flumequine] results in increased expression of GPX3 mRNA (PMID 38945390)
- Sodium Selenite promotes the reaction [[Cadmium co-treated with Arsenic co-treated with Mercury co-treated with Diclofenac co-treated with flumequine] results in increased expression of GPX3 mRNA] (PMID 38945390)
- [Sodium Selenite co-treated with Cadmium co-treated with Arsenic co-treated with Mercury co-treated with Diclofenac co-treated with flumequine] results in decreased expression of GPX4 mRNA (PMID 38945390)
- [Cadmium co-treated with Arsenic co-treated with Mercury co-treated with Diclofenac co-treated with flumequine] results in increased expression of HMGCR mRNA (PMID 38945390)
- Sodium Selenite inhibits the reaction [[Cadmium co-treated with Arsenic co-treated with Mercury co-treated with Diclofenac co-treated with flumequine] results in increased expression of HMGCR mRNA] (PMID 38945390)
- [Cadmium co-treated with Arsenic co-treated with Mercury co-treated with Diclofenac co-treated with flumequine] results in increased expression of HMOX1 mRNA (PMID 38945390)
- [Sodium Selenite co-treated with Cadmium co-treated with Arsenic co-treated with Mercury co-treated with Diclofenac co-treated with flumequine] results in increased expression of HMOX1 mRNA (PMID 38945390)
- [flumequine co-treated with 2-amino-3,8-dimethylimidazo(4,5-f)quinoxaline] results in increased expression of IL1B mRNA (PMID 23681119)
- [flumequine co-treated with 2-amino-3,8-dimethylimidazo(4,5-f)quinoxaline] results in decreased expression of IL36B mRNA (PMID 23681119)
- [flumequine co-treated with 2-amino-3,8-dimethylimidazo(4,5-f)quinoxaline] results in increased expression of JUN mRNA (PMID 23681119)
- [Cadmium co-treated with Arsenic co-treated with Mercury co-treated with Diclofenac co-treated with flumequine] results in increased expression of MT1 mRNA (PMID 38945390)
- [Sodium Selenite co-treated with Cadmium co-treated with Arsenic co-treated with Mercury co-treated with Diclofenac co-treated with flumequine] results in increased expression of MT1 mRNA (PMID 38945390)
- [Cadmium co-treated with Arsenic co-treated with Mercury co-treated with Diclofenac co-treated with flumequine] results in increased expression of MT2 mRNA (PMID 38945390)
- [Sodium Selenite co-treated with Cadmium co-treated with Arsenic co-treated with Mercury co-treated with Diclofenac co-treated with flumequine] results in increased expression of MT2 mRNA (PMID 38945390)
- [flumequine co-treated with 2-amino-3,8-dimethylimidazo(4,5-f)quinoxaline] results in increased expression of NFKB2 mRNA (PMID 23681119)
- [Cadmium co-treated with Arsenic co-treated with Mercury co-treated with Diclofenac co-treated with flumequine] results in increased expression of PFKL mRNA (PMID 38945390)
- Sodium Selenite inhibits the reaction [[Cadmium co-treated with Arsenic co-treated with Mercury co-treated with Diclofenac co-treated with flumequine] results in increased expression of PFKL mRNA] (PMID 38945390)
- [Cadmium co-treated with Arsenic co-treated with Mercury co-treated with Diclofenac co-treated with flumequine] results in decreased expression of PKLR mRNA (PMID 38945390)
- Sodium Selenite promotes the reaction [[Cadmium co-treated with Arsenic co-treated with Mercury co-treated with Diclofenac co-treated with flumequine] results in decreased expression of PKLR mRNA] (PMID 38945390)
- [flumequine co-treated with 2-amino-3,8-dimethylimidazo(4,5-f)quinoxaline] results in increased expression of RAD18 mRNA (PMID 23681119)
- [flumequine co-treated with 2-amino-3,8-dimethylimidazo(4,5-f)quinoxaline] results in increased expression of RAD51 mRNA (PMID 23681119)
- [Cadmium co-treated with Arsenic co-treated with Mercury co-treated with Diclofenac co-treated with flumequine] results in decreased expression of SLCO1A1 mRNA (PMID 38945390)
- [Sodium Selenite co-treated with Cadmium co-treated with Arsenic co-treated with Mercury co-treated with Diclofenac co-treated with flumequine] results in decreased expression of SLCO1A1 mRNA (PMID 38945390)
- [Cadmium co-treated with Arsenic co-treated with Mercury co-treated with Diclofenac co-treated with flumequine] results in decreased expression of SOD1 mRNA (PMID 38945390)
- Sodium Selenite promotes the reaction [[Cadmium co-treated with Arsenic co-treated with Mercury co-treated with Diclofenac co-treated with flumequine] results in decreased expression of SOD1 mRNA] (PMID 38945390)
- [Cadmium co-treated with Arsenic co-treated with Mercury co-treated with Diclofenac co-treated with flumequine] results in increased expression of SREBF2 mRNA (PMID 38945390)
- Sodium Selenite inhibits the reaction [[Cadmium co-treated with Arsenic co-treated with Mercury co-treated with Diclofenac co-treated with flumequine] results in increased expression of SREBF2 mRNA] (PMID 38945390)
- [flumequine co-treated with 2-amino-3,8-dimethylimidazo(4,5-f)quinoxaline] results in increased expression of TNF mRNA (PMID 23681119)
- [flumequine co-treated with estragole] results in increased expression of TNF mRNA (PMID 31029721)
- [flumequine co-treated with estragole] results in decreased expression of UGT1A1 mRNA (PMID 31029721)
- [flumequine co-treated with 2-amino-3,8-dimethylimidazo(4,5-f)quinoxaline] results in decreased expression of UGT2B1 mRNA (PMID 23681119)

Effects on cell and tissue processes:
- [Cadmium co-treated with Arsenic co-treated with Mercury co-treated with Diclofenac co-treated with flumequine] affects bile acid metabolic process, in Plasma (PMID 38945390)
- [Cadmium co-treated with Arsenic co-treated with Mercury co-treated with Diclofenac co-treated with flumequine] affects bile acid metabolic process, in Liver (PMID 38945390)
- [[Cadmium co-treated with Arsenic co-treated with Mercury co-treated with Diclofenac co-treated with flumequine] affects bile acid metabolic process] which results in decreased abundance of Bile Acids and Salts, in Plasma (PMID 38945390)
- [[Cadmium co-treated with Arsenic co-treated with Mercury co-treated with Diclofenac co-treated with flumequine] affects bile acid metabolic process] which results in increased abundance of Bile Acids and Salts, in Liver (PMID 38945390)
- Sodium Selenite inhibits the reaction [[[Cadmium co-treated with Arsenic co-treated with Mercury co-treated with Diclofenac co-treated with flumequine] affects bile acid metabolic process] which results in decreased abundance of Bile Acids and Salts], in Plasma (PMID 38945390)
- Sodium Selenite inhibits the reaction [[[Cadmium co-treated with Arsenic co-treated with Mercury co-treated with Diclofenac co-treated with flumequine] affects bile acid metabolic process] which results in increased abundance of Bile Acids and Salts], in Liver (PMID 38945390)
- flumequine affects cell cycle, in Liver (PMID 23681119)
- [flumequine co-treated with estragole] results in increased cellular response to DNA damage stimulus, in Liver (PMID 31029721)
- [Cadmium co-treated with Arsenic co-treated with Mercury co-treated with Diclofenac co-treated with flumequine] affects cholesterol metabolic process, in Liver (PMID 38945390)
- [[Cadmium co-treated with Arsenic co-treated with Mercury co-treated with Diclofenac co-treated with flumequine] affects cholesterol metabolic process] which results in increased abundance of Cholesterol, in Liver (PMID 38945390)
- [Cadmium co-treated with Arsenic co-treated with Mercury co-treated with Diclofenac co-treated with flumequine] affects creatinine metabolic process, in Plasma (PMID 38945390)
- [[Cadmium co-treated with Arsenic co-treated with Mercury co-treated with Diclofenac co-treated with flumequine] affects creatinine metabolic process] which results in increased abundance of Creatinine, in Plasma (PMID 38945390)
- Sodium Selenite inhibits the reaction [[[Cadmium co-treated with Arsenic co-treated with Mercury co-treated with Diclofenac co-treated with flumequine] affects creatinine metabolic process] which results in increased abundance of Creatinine], in Plasma (PMID 38945390)
- flumequine promotes the reaction [2-amino-3,8-dimethylimidazo(4,5-f)quinoxaline results in decreased DNA repair], in Liver (PMID 23681119)
- [Cadmium co-treated with Arsenic co-treated with Mercury co-treated with Diclofenac co-treated with flumequine] affects glucose metabolic process, in Plasma (PMID 38945390)
- [[Cadmium co-treated with Arsenic co-treated with Mercury co-treated with Diclofenac co-treated with flumequine] affects glucose metabolic process] which results in decreased abundance of Glucose, in Plasma (PMID 38945390)
- Sodium Selenite inhibits the reaction [[[Cadmium co-treated with Arsenic co-treated with Mercury co-treated with Diclofenac co-treated with flumequine] affects glucose metabolic process] which results in decreased abundance of Glucose], in Plasma (PMID 38945390)
- [Cadmium co-treated with Arsenic co-treated with Mercury co-treated with Diclofenac co-treated with flumequine] results in decreased glutathione peroxidase activity, in Liver (PMID 38945390)
- [Sodium Selenite co-treated with Cadmium co-treated with Arsenic co-treated with Mercury co-treated with Diclofenac co-treated with flumequine] results in decreased glutathione peroxidase activity, in Liver (PMID 38945390)
- [Cadmium co-treated with Arsenic co-treated with Mercury co-treated with Diclofenac co-treated with flumequine] affects glycogen metabolic process, in Liver (PMID 38945390)
- [[Cadmium co-treated with Arsenic co-treated with Mercury co-treated with Diclofenac co-treated with flumequine] affects glycogen metabolic process] which results in decreased abundance of Glycogen, in Liver (PMID 38945390)
- Sodium Selenite inhibits the reaction [[[Cadmium co-treated with Arsenic co-treated with Mercury co-treated with Diclofenac co-treated with flumequine] affects glycogen metabolic process] which results in decreased abundance of Glycogen], in Liver (PMID 38945390)
- [Cadmium co-treated with Arsenic co-treated with Mercury co-treated with Diclofenac co-treated with flumequine] affects hemopoiesis, in Bone Marrow (PMID 38945390)
- [flumequine co-treated with estragole] results in increased hepatocyte proliferation, in Liver (PMID 31029721)
- [Cadmium co-treated with Arsenic co-treated with Mercury co-treated with Diclofenac co-treated with flumequine] affects lactose metabolic process, in Plasma (PMID 38945390)
- [[Cadmium co-treated with Arsenic co-treated with Mercury co-treated with Diclofenac co-treated with flumequine] affects lactose metabolic process] which results in increased abundance of Lactose, in Plasma (PMID 38945390)
- Sodium Selenite inhibits the reaction [[[Cadmium co-treated with Arsenic co-treated with Mercury co-treated with Diclofenac co-treated with flumequine] affects lactose metabolic process] which results in increased abundance of Lactose], in Plasma (PMID 38945390)
- [Cadmium co-treated with Arsenic co-treated with Mercury co-treated with Diclofenac co-treated with flumequine] results in increased leukocyte migration involved in inflammatory response, in Liver, Capillaries (PMID 38945390)
- Sodium Selenite inhibits the reaction [[Cadmium co-treated with Arsenic co-treated with Mercury co-treated with Diclofenac co-treated with flumequine] results in increased leukocyte migration involved in inflammatory response], in Liver, Capillaries (PMID 38945390)
- [Cadmium co-treated with Arsenic co-treated with Mercury co-treated with Diclofenac co-treated with flumequine] affects lipid oxidation, in Liver (PMID 38945390)
- [[Cadmium co-treated with Arsenic co-treated with Mercury co-treated with Diclofenac co-treated with flumequine] affects lipid oxidation] which results in decreased abundance of Malondialdehyde, in Liver (PMID 38945390)
- Sodium Selenite inhibits the reaction [[[Cadmium co-treated with Arsenic co-treated with Mercury co-treated with Diclofenac co-treated with flumequine] affects lipid oxidation] which results in decreased abundance of Malondialdehyde], in Liver (PMID 38945390)
- [Cadmium co-treated with Arsenic co-treated with Mercury co-treated with Diclofenac co-treated with flumequine] affects NADP metabolic process, in Liver (PMID 38945390)
- [[Cadmium co-treated with Arsenic co-treated with Mercury co-treated with Diclofenac co-treated with flumequine] affects NADP metabolic process] which results in increased abundance of NADP, in Liver (PMID 38945390)
- [Sodium Selenite co-treated with Cadmium co-treated with Arsenic co-treated with Mercury co-treated with Diclofenac co-treated with flumequine] affects NADP metabolic process, in Liver (PMID 38945390)
- [[Sodium Selenite co-treated with Cadmium co-treated with Arsenic co-treated with Mercury co-treated with Diclofenac co-treated with flumequine] affects NADP metabolic process] which results in increased abundance of NADP, in Liver (PMID 38945390)
- flumequine affects positive regulation of cell population proliferation, in Liver (PMID 23681119)
- [flumequine co-treated with 2-amino-3,8-dimethylimidazo(4,5-f)quinoxaline] affects positive regulation of interleukin-1 beta production, in Liver (PMID 23681119)
- flumequine affects positive regulation of tumor necrosis factor production, in Liver (PMID 23681119)
- [flumequine co-treated with 2-amino-3,8-dimethylimidazo(4,5-f)quinoxaline] affects positive regulation of tumor necrosis factor production, in Liver (PMID 23681119)
- [Cadmium co-treated with Arsenic co-treated with Mercury co-treated with Diclofenac co-treated with flumequine] affects triglyceride metabolic process, in Plasma (PMID 38945390)
- [[Cadmium co-treated with Arsenic co-treated with Mercury co-treated with Diclofenac co-treated with flumequine] affects triglyceride metabolic process] which results in decreased abundance of Triglycerides, in Plasma (PMID 38945390)
- [Cadmium co-treated with Arsenic co-treated with Mercury co-treated with Diclofenac co-treated with flumequine] affects urea metabolic process, in Plasma (PMID 38945390)
- [[Cadmium co-treated with Arsenic co-treated with Mercury co-treated with Diclofenac co-treated with flumequine] affects urea metabolic process] which results in increased abundance of Urea, in Plasma (PMID 38945390)
- Sodium Selenite inhibits the reaction [[[Cadmium co-treated with Arsenic co-treated with Mercury co-treated with Diclofenac co-treated with flumequine] affects urea metabolic process] which results in increased abundance of Urea], in Plasma (PMID 38945390)
- flumequine affects xenobiotic metabolic process, in Liver (PMID 23681119)
